Relations of Homo sapiens TBPL1 in Comparative Toxicogenomics Database, through Pathway Commons
Gene-to-gene relations here were derived automatically, often by joining two papers through a shared chemical. They need not mean that one gene acts on the other.

TBPL1 has its expression controlled by PPARA [PMID 19710929].
TBPL1 has its state changed by AQP7 [PMID 11972053, 32406909]; AQP9 [PMID 11972053, 19341753, 32406909]; AS3MT [PMID 28537708, 32406909]; CTSL [PMID 23968587, 32406909]; GSTO1 [PMID 16930657, 32406909]; PNP [PMID 12928150, 19248796, 32406909]; SLCO1B1 [PMID 16479312, 32406909].
TBPL1 is affected by 2-methylcholine [PMID 21179406]; Aflatoxin B2 alpha [PMID 30157460]; CGP 52608 [PMID 28238834]; Zinc deficiency [PMID 18593933]; acrylamide [PMID 32763439]; aflatoxin B1 [PMID 20106945, 27153756]; arsenite(3-) [PMID 32406909]; benzo[a]pyrene [PMID 27901495]; butanal [PMID 26079696]; chloropicrin [PMID 26352163]; copper(II) sulfate [PMID 19549813]; cyclosporin A [PMID 20106945, 25562108]; deguelin [PMID 33512557]; dicrotophos [PMID 28302478]; paracetamol [PMID 21420995]; perfluorooctane-1-sulfonic acid [PMID 25812627]; perfluorooctanoic acid [PMID 25812627]; phenobarbital [PMID 19159669]; pirinixic acid [PMID 19710929]; rotenone [PMID 33512557]; sodium arsenite [PMID 28589171]; urethane [PMID 28818685]; valproic acid [PMID 17292431, 25979313, 29154799].
TBPL1 is in a complex with G3BP1; RORA.